Organism: Homo sapiens
Source: DisGeNet, disease

Members (27):
1. ALDH1A1, ALDH1A2, ATP13A2, ATP1A3, DCTN1, DDC, DRD2, GBA1, GDNF, GSR, HTRA2, LRRK2, MAPT, NGF, PARK7, PARP1, PDYN, PINK1, POLG, PRKCD, PRKN, PRKRA, PRL, SLC18A2, SLC30A10, SNCA, TH

Category: PARKINSON DISEASE 2, AUTOSOMAL RECESSIVE JUVENILE